Pathway figure: Hyperuricemia through the activation of the polyol pathway for the induction of hepatic fat accumulation
Paper: Are the polyol pathway and hyperuricemia partners in the development of non‐alcoholic fatty liver disease in diabetes?. Nigishi Hotta, et al. J Diabetes Investig. 2020 Jul;11(4):786-788. PMC7378431, Figure 1
Candidate Homo sapiens genes, from OCR of the figure and alias matching: AR, SDHB, KHK, CD36, MLXIPL

Caption: Effects of hyperuricemia through the activation of the polyol pathway for the induction of hepatic fat accumulation. Aldose reductase (AR), a key enzyme of the polyol pathway, activated by uric acid through an enrichment of nuclear factor of activated T cells 5 (NFAT5), shifts from glucose to sorbitol, contributing to an increment in fructose production. This increase of endogenous fructose results in triglyceride accumulation in the liver through the upregulation of ketohexokinase (KHK) by the transcription factor, carbohydrate response element‐binding protein (ChREBP), activated by uric acid. In the course of promoted fructose metabolism, mitochondrial oxidative stress and an impairment of adenosine triphosphate production are induced. *It is well known that hyperglycemia‐induced polyol pathway hyperactivity in diabetic complications of related tissues contributes to the development of diabetic complications. Thus, there is the possibility that hyperuricemia‐induced polyol pathway hyperactivity in target cells could cause the development of diabetic complications, and further their progression while in a hyperglycemic condition compared with a non‐hyperglycemic state.
